Organism: Homo sapiens
Source: CollecTRI2
Regulator class: DNA-binding transcription factor
Content: signed links from curated resources and from text mining of abstracts (ExTRI2); counts in brackets are statements of an increase or a decrease

Activated targets (1):
- STRA8 (stimulated by retinoic acid 8): ExTRI2; PMID 25249458

Repressed targets (3):
- DMRT1 (doublesex and mab-3 related transcription factor 1): ExTRI2; PMID 25249458
- SOHLH1 (spermatogenesis and oogenesis specific basic helix-loop-helix 1): ExTRI2; PMID 25249458
- SOHLH2 (spermatogenesis and oogenesis specific basic helix-loop-helix 2): ExTRI2; PMID 25249458

Regulator: DMRTB1 (DMRT like family B with proline rich C-terminal 1)
